Organism: Mus musculus

Ligands in cell-cell communication lists:
- Ppbp: listed by NicheNet v1, Yuzwa 2016; predicted
- Agt (Angiotensinogen): listed by NicheNet v1; predicted
- Apln (Apelin): listed by NicheNet v1; predicted
- Ccl19 (C-C motif chemokine 19): listed by NicheNet v1; predicted
- Ccl20 (C-C motif chemokine 20): listed by NicheNet v1; predicted
- Ccl21a (C-C motif chemokine 21a): listed by NicheNet v1; predicted
- Ccl25 (C-C motif chemokine 25): listed by NicheNet v1; predicted
- Ccl28 (C-C motif chemokine 28): listed by NicheNet v1; predicted
- Ccl5 (C-C motif chemokine 5): listed by NicheNet v1; predicted
- Cort (Cortistatin): listed by NicheNet v1; predicted
- Cxcl1 (Growth-regulated alpha protein): listed by NicheNet v1; predicted
- Cxcl10 (C-X-C motif chemokine 10): listed by NicheNet v1; predicted
- Cxcl11 (C-X-C motif chemokine 11): listed by NicheNet v1; predicted
- Cxcl12 (Stromal cell-derived factor 1): listed by NicheNet v1; predicted
- Cxcl13 (C-X-C motif chemokine 13): listed by NicheNet v1; predicted
- Cxcl16 (C-X-C motif chemokine 16): listed by NicheNet v1; predicted
- Cxcl2 (C-X-C motif chemokine 2): listed by NicheNet v1; predicted
- Cxcl5 (C-X-C motif chemokine 5): listed by NicheNet v1; predicted
- Cxcl9 (C-X-C motif chemokine 9): listed by NicheNet v1; predicted
- F2 (Prothrombin): listed by Yuzwa 2016
- GABA (made or released through Gad1+Gad2+Slc32a1): listed by NeuronChatDB; Neurotransmitter
- Gal (Galanin peptides): listed by NicheNet v1; predicted
- Gm13306: listed by NicheNet v1; predicted
- Hc: listed by NicheNet v1; predicted
- Insl5 (Insulin-like peptide INSL5): listed by NicheNet v1; predicted
- Npy (Pro-neuropeptide Y): listed by NicheNet v1; predicted
- PF4V1: listed by Yuzwa 2016
- Pdyn (Proenkephalin-B): listed by NicheNet v1; predicted
- Penk (Proenkephalin-A): listed by NicheNet v1; predicted
- Pf4 (Platelet factor 4): listed by NicheNet v1; predicted
- Pmch (Pro-MCH): listed by NicheNet v1; predicted
- Pnoc (Prepronociceptin): listed by NicheNet v1; predicted
- Pomc (Pro-opiomelanocortin): listed by NicheNet v1; predicted
- Ppy (Pancreatic polypeptide prohormone): listed by NicheNet v1; predicted
- Pyy (Peptide YY): listed by NicheNet v1; predicted
- Rln3 (Relaxin-3): listed by NicheNet v1; predicted
- Saa1 (Serum amyloid A-1 protein): listed by NicheNet v1; predicted
- Slc32a1+Gad1: listed by CellChatDB v2; GABA-B signalling; non-protein signaling; PMID 32871173, 30541966
- Slc32a1+Gad2: listed by CellChatDB v2; GABA-B signalling; non-protein signaling; PMID 32871173, 30541966
- Slc6a1+Gad1: listed by CellChatDB v2; GABA-B signalling; non-protein signaling; PMID 32871173, 30541966
- Slc6a1+Gad2: listed by CellChatDB v2; GABA-B signalling; non-protein signaling; PMID 32871173, 30541966
- Slc6a11+Gad1: listed by CellChatDB v2; GABA-B signalling; non-protein signaling; PMID 32871173, 30541966
- Slc6a11+Gad2: listed by CellChatDB v2; GABA-B signalling; non-protein signaling; PMID 32871173, 30541966
- Slc6a12+Gad1: listed by CellChatDB v2; GABA-B signalling; non-protein signaling; PMID 32871173, 30541966
- Slc6a12+Gad2: listed by CellChatDB v2; GABA-B signalling; non-protein signaling; PMID 32871173, 30541966
- Slc6a13+Gad1: listed by CellChatDB v2; GABA-B signalling; non-protein signaling; PMID 32871173, 30541966
- Slc6a13+Gad2: listed by CellChatDB v2; GABA-B signalling; non-protein signaling; PMID 32871173, 30541966
- Slc6a6+Gad1: listed by CellChatDB v2; GABA-B signalling; non-protein signaling; PMID 32871173, 30541966
- Slc6a6+Gad2: listed by CellChatDB v2; GABA-B signalling; non-protein signaling; PMID 32871173, 30541966
- Slc6a8+Gad1: listed by CellChatDB v2; GABA-B signalling; non-protein signaling; PMID 32871173, 30541966
- Slc6a8+Gad2: listed by CellChatDB v2; GABA-B signalling; non-protein signaling; PMID 32871173, 30541966
- Sst (Somatostatin): listed by NicheNet v1; predicted
- Ttr (Transthyretin): listed by Yuzwa 2016
- gamma-Aminobutyric acid: listed by MEBOCOST; metabolite receptor; PMID 17266109, 22253714, 26298628

Receptor: Gabbr1
Protein name: Gamma-aminobutyric acid type B receptor subunit 1